U 0126 (part 4 of 7)
Homo sapiens, Comparative Toxicogenomics Database, MeSH C113580

- U 0126 inhibits the reaction [erastin results in increased phosphorylation of MAPK1 protein] (PMID 30804470)
- U 0126 inhibits the reaction [Estradiol results in increased phosphorylation of and results in increased activity of MAPK1 mRNA] (PMID 23409030)
- U 0126 inhibits the reaction [Estradiol results in increased phosphorylation of MAPK1 protein] (PMID 29890199, 31614463, 35429799)
- U 0126 inhibits the reaction [Etoposide results in increased phosphorylation of MAPK1 protein] (PMID 26046675)
- U 0126 inhibits the reaction [Excitatory Amino Acid Agonists results in increased phosphorylation of MAPK1 protein] (PMID 28987794)
- U 0126 inhibits the reaction [Fenretinide results in increased phosphorylation of MAPK1 protein] (PMID 25246272)
- U 0126 inhibits the reaction [Formaldehyde results in increased phosphorylation of MAPK1 protein] (PMID 22138297)
- U 0126 inhibits the reaction [FSL-1 lipoprotein, synthetic results in increased phosphorylation of MAPK1 protein] (PMID 25200491)
- U 0126 inhibits the reaction [gadodiamide results in increased phosphorylation of MAPK1 protein] (PMID 19561517)
- U 0126 inhibits the reaction [Genistein results in increased activity of and results in increased phosphorylation of MAPK1 protein] (PMID 19427779)
- U 0126 inhibits the reaction [Genistein results in increased phosphorylation of MAPK1 protein] (PMID 19038232)
- U 0126 inhibits the reaction [Glyphosate results in increased phosphorylation of MAPK1 protein] (PMID 29890199)
- U 0126 inhibits the reaction [Heptachlor results in increased phosphorylation of MAPK1 protein] (PMID 15888667)
- U 0126 inhibits the reaction [Hexachlorocyclohexane results in increased phosphorylation of MAPK1 protein] (PMID 15888667)
- U 0126 inhibits the reaction [Homocysteine results in increased phosphorylation of MAPK1 protein] (PMID 16251475)
- U 0126 inhibits the reaction [honokiol results in increased phosphorylation of MAPK1 protein] (PMID 33550458)
- U 0126 inhibits the reaction [Hydrogen Peroxide results in increased activity of MAPK1 protein] (PMID 19038233)
- U 0126 inhibits the reaction [lead acetate results in increased phosphorylation of and results in increased activity of MAPK1 protein] (PMID 11861786)
- U 0126 inhibits the reaction [lithocholic acid acetate promotes the reaction [MAPK1 protein results in increased phosphorylation of RXRA protein]] (PMID 20371703)
- U 0126 inhibits the reaction [lithocholic acid acetate promotes the reaction [MAPK1 protein results in increased phosphorylation of VDR protein]] (PMID 20371703)
- U 0126 inhibits the reaction [methoxyacetic acid results in increased phosphorylation of MAPK1 protein] (PMID 18486176)
- U 0126 inhibits the reaction [nickel sulfate results in increased phosphorylation of MAPK1 protein] (PMID 18495191)
- U 0126 inhibits the reaction [Nicotine results in increased phosphorylation of MAPK1 protein] (PMID 17003101)
- U 0126 inhibits the reaction [nimbolide results in increased phosphorylation of MAPK1 protein] (PMID 29962003)
- U 0126 inhibits the reaction [N-Methylaspartate results in increased phosphorylation of MAPK1 protein] (PMID 35257817)
- U 0126 inhibits the reaction [Nocodazole results in increased phosphorylation of and results in increased activity of MAPK1 protein] (PMID 15907805)
- U 0126 inhibits the reaction [N-(oxo-5,6-dihydrophenanthridin-2-yl)-N,N-dimethylacetamide hydrochloride inhibits the reaction [Methylnitronitrosoguanidine results in decreased phosphorylation of MAPK1 protein]] (PMID 17828454)
- U 0126 inhibits the reaction [NTS protein results in increased phosphorylation of and results in increased activity of MAPK1 protein] (PMID 15177934)
- U 0126 inhibits the reaction [Oligopeptides analog results in increased phosphorylation of MAPK1 protein] (PMID 24875536)
- U 0126 inhibits the reaction [Oxygen deficiency results in increased phosphorylation of MAPK1 protein] (PMID 26906511)
- U 0126 inhibits the reaction [Paclitaxel results in increased activity of MAPK1 protein] (PMID 16211241, 20106947)
- U 0126 inhibits the reaction [pamoic acid results in increased phosphorylation of and results in increased activity of MAPK1 protein] (PMID 20826425)
- U 0126 inhibits the reaction [Particulate Matter affects the localization of MAPK1 protein modified form] (PMID 19337515)
- U 0126 inhibits the reaction [Particulate Matter results in increased phosphorylation of MAPK1 protein] (PMID 25858758)
- U 0126 inhibits the reaction [PDGFB protein results in increased phosphorylation of and results in increased activity of MAPK1 protein] (PMID 15919668)
- U 0126 inhibits the reaction [Plant Extracts results in increased phosphorylation of MAPK1 protein] (PMID 24646717)
- U 0126 inhibits the reaction [plastochromanol 8 results in increased phosphorylation of MAPK1 protein] (PMID 20452389)
- U 0126 inhibits the reaction [platycodin D results in increased phosphorylation of MAPK1 protein] (PMID 25592318)
- U 0126 inhibits the reaction [polydatin results in increased phosphorylation of MAPK1 protein] (PMID 28980048)
- U 0126 inhibits the reaction [propazine results in decreased expression of and results in decreased phosphorylation of MAPK1 protein] (PMID 27431321)
- U 0126 inhibits the reaction [Pyocyanine results in increased phosphorylation of MAPK1 protein] (PMID 24316274)
- U 0126 inhibits the reaction [Quercetin results in increased phosphorylation of MAPK1 protein] (PMID 14688022)
- U 0126 inhibits the reaction [Raloxifene Hydrochloride results in increased phosphorylation of MAPK1 protein] (PMID 26200092)
- U 0126 inhibits the reaction [Selective Estrogen Receptor Modulators results in increased phosphorylation of MAPK1 protein] (PMID 26200092)
- U 0126 inhibits the reaction [Simazine results in decreased expression of and results in decreased phosphorylation of MAPK1 protein] (PMID 27431321)
- U 0126 inhibits the reaction [[sodium arsenite results in increased abundance of Arsenic] which results in increased phosphorylation of MAPK1 protein] (PMID 33921748)
- U 0126 inhibits the reaction [sodium arsenite results in increased expression of and results in increased phosphorylation of and results in increased activity of MAPK1 protein] (PMID 19577553)
- U 0126 inhibits the reaction [sodium arsenite results in increased phosphorylation of MAPK1 protein] (PMID 12547826, 22354777, 25728338)
- U 0126 inhibits the reaction [Sodium Fluoride results in increased phosphorylation of MAPK1 protein] (PMID 19376214)
- U 0126 inhibits the reaction [sphingosine 1-phosphate results in increased phosphorylation of MAPK1 protein] (PMID 26518876)
- U 0126 inhibits the reaction [Tamoxifen results in increased phosphorylation of MAPK1 protein] (PMID 27358406)
- U 0126 inhibits the reaction [Taurocholic Acid results in increased phosphorylation of MAPK1 protein] (PMID 26518876)
- U 0126 inhibits the reaction [terbutylazine results in decreased expression of and results in decreased phosphorylation of MAPK1 protein] (PMID 27431321)
- U 0126 inhibits the reaction [tetrabromobisphenol A results in increased phosphorylation of MAPK1 protein] (PMID 15456914, 17254629)
- U 0126 inhibits the reaction [Tetradecanoylphorbol Acetate results in increased phosphorylation of MAPK1 protein] (PMID 25463304)
- U 0126 inhibits the reaction [TGFB1 protein results in increased phosphorylation of MAPK1 protein] (PMID 21406171)
- U 0126 inhibits the reaction [thymoquinone results in increased phosphorylation of MAPK1 protein] (PMID 34173702)
- U 0126 inhibits the reaction [titanium dioxide results in increased activity of MAPK1 protein] (PMID 19695278)
- U 0126 inhibits the reaction [titanium dioxide results in increased phosphorylation of MAPK1 protein] (PMID 31068539)
- U 0126 inhibits the reaction [Tretinoin results in increased phosphorylation of MAPK1 protein] (PMID 16149052)
- U 0126 inhibits the reaction [tributyltin results in increased activity of MAPK1 protein] (PMID 18989867)
- U 0126 inhibits the reaction [Zinc results in increased phosphorylation of MAPK1 protein] (PMID 20522546)
- U 0126 inhibits the reaction [Zinc Sulfate results in increased phosphorylation of MAPK1 protein] (PMID 15355987)
- U 0126 promotes the reaction [1-Methyl-4-phenyl-1,2,3,6-tetrahydropyridine results in decreased phosphorylation of MAPK1 protein] (PMID 19857570)
- U 0126 promotes the reaction [Arsenic Trioxide results in increased phosphorylation of MAPK1 protein] (PMID 21594580)
- U 0126 promotes the reaction [Curcumin inhibits the reaction [Mitomycin results in increased phosphorylation of MAPK1 protein]] (PMID 21810436)
- U 0126 promotes the reaction [dehydrocrenatidine results in decreased phosphorylation of MAPK1 protein] (PMID 34076342)
- U 0126 promotes the reaction [Plant Extracts results in decreased phosphorylation of MAPK1 protein] (PMID 28181379)
- U 0126 promotes the reaction [puag-haad results in decreased phosphorylation of MAPK1 protein] (PMID 39171862)
- [U 0126 results in decreased activity of [MAPK1 protein co-treated with MAPK3 protein]] inhibits the reaction [Nicotine results in increased expression of PTGS2] (PMID 17003101)
- [U 0126 results in decreased activity of [MAPK1 protein co-treated with MAPK3 protein]] which results in decreased susceptibility to Nicotine (PMID 17003101)
- [U 0126 results in decreased activity of [MAPK1 protein co-treated with MAPK3 protein]] which results in decreased susceptibility to Resveratrol (PMID 21467134)
- U 0126 results in decreased expression of and results in decreased phosphorylation of MAPK1 protein (PMID 34580807)
- U 0126 results in decreased phosphorylation of and results in decreased activity of MAPK1 protein (PMID 14757120, 15019843, 15231676)
- [U 0126 results in decreased phosphorylation of and results in decreased activity of [MAPK1 protein co-treated with MAPK3 protein]] inhibits the reaction [Cyclosporine results in increased abundance of Reactive Oxygen Species] (PMID 22147139)
- [U 0126 results in decreased phosphorylation of and results in decreased activity of [MAPK1 protein co-treated with MAPK3 protein]] which results in decreased abundance of Reactive Oxygen Species (PMID 22147139)
- [U 0126 results in decreased phosphorylation of and results in decreased activity of [MAPK1 protein co-treated with MAPK3 protein]] which results in decreased susceptibility to Cyclosporine (PMID 22147139)
- U 0126 results in decreased phosphorylation of [MAPK1 protein co-treated with MAPK3 protein] (PMID 19427779)
- [U 0126 results in decreased phosphorylation of [MAPK1 protein co-treated with MAPK3 protein]] which results in decreased expression of TFF1 mRNA (PMID 19427779)
- [U 0126 results in decreased phosphorylation of [MAPK1 protein co-treated with MAPK3 protein]] which results in decreased susceptibility to Equol (PMID 19427779)
- [U 0126 results in decreased phosphorylation of [MAPK1 protein co-treated with MAPK3 protein]] which results in decreased susceptibility to Genistein (PMID 19427779)
- [U 0126 results in decreased phosphorylation of [MAPK3 protein co-treated with MAPK1 protein]] which results in decreased susceptibility to Estradiol (PMID 24440569)
- [U 0126 results in decreased phosphorylation of [MAPK3 protein co-treated with MAPK1 protein]] which results in decreased susceptibility to Fulvestrant (PMID 24440569)
- U 0126 inhibits the reaction [cholix toxin, Vibrio cholerae results in increased phosphorylation of MAPK13 protein] (PMID 28087840)
- U 0126 inhibits the reaction [cholix toxin, Vibrio cholerae results in increased phosphorylation of MAPK14 protein] (PMID 28087840)
- NRG1 protein alternative form inhibits the reaction [U 0126 results in decreased phosphorylation of and results in decreased activity of MAPK3 protein] (PMID 15231676)
- PRKD2 protein modified form inhibits the reaction [U 0126 results in decreased phosphorylation of MAPK3 protein] (PMID 36740185)
- Tamoxifen inhibits the reaction [U 0126 results in decreased phosphorylation of MAPK3 protein] (PMID 27358406)
- [Temozolomide results in decreased susceptibility to Temozolomide] inhibits the reaction [U 0126 results in decreased phosphorylation of MAPK3 protein] (PMID 36176197)
- [tert-Butylhydroperoxide co-treated with U 0126] results in decreased phosphorylation of MAPK3 protein (PMID 17003459)
- U 0126 affects the reaction [Benzo(a)pyrene results in decreased phosphorylation of MAPK3 protein] (PMID 24685774)
- U 0126 analog inhibits the reaction [Cisplatin results in increased phosphorylation of MAPK3 protein] (PMID 15843040)
- [U 0126 co-treated with 2-(1H-indazol-4-yl)-6-(4-methanesulfonylpiperazin-1-ylmethyl)-4-morpholin-4-ylthieno(3,2-d)pyrimidine] results in decreased phosphorylation of MAPK3 protein (PMID 22101421)
- [U 0126 co-treated with 2-(2-amino-3-methoxyphenyl)-4H-1-benzopyran-4-one] inhibits the reaction [tributyltin results in increased activity of MAPK3 protein] (PMID 18989867)
- U 0126 inhibits the reaction [27-hydroxycholesterol results in increased phosphorylation of MAPK3 protein] (PMID 33131013)
- U 0126 inhibits the reaction [2-amino-1-methyl-6-phenylimidazo(4,5-b)pyridine results in increased phosphorylation of MAPK3 protein] (PMID 22307971)
- U 0126 inhibits the reaction [2-aminodiphenyl results in increased phosphorylation of MAPK3 protein] (PMID 22288910)
- U 0126 inhibits the reaction [3-methyladenine results in increased phosphorylation of MAPK3 protein] (PMID 34580807)
- U 0126 inhibits the reaction [4-hydroxyestradiol results in increased phosphorylation of MAPK3 protein] (PMID 15901486)
- U 0126 inhibits the reaction [4-methoxy-2,2,6,6-tetramethylpiperidinyl-1-oxy results in increased phosphorylation of MAPK3 protein] (PMID 28993908)
- U 0126 inhibits the reaction [4-(N-methyl-N-nitrosamino)-1-(3-pyridyl)-1-butanone results in increased phosphorylation of MAPK3 protein] (PMID 18508827)
- U 0126 inhibits the reaction [[4-O-methyl-12-O-tetradecanoylphorbol 13-acetate co-treated with Ionomycin] results in increased phosphorylation of and results in increased activity of MAPK3 protein] (PMID 18423386)
- U 0126 inhibits the reaction [4-vinyl-2,6-dimethoxyphenol results in decreased phosphorylation of MAPK3 protein] (PMID 30653946)
- U 0126 inhibits the reaction [7-ketocholesterol results in increased phosphorylation of MAPK3 protein] (PMID 15955068)
- U 0126 inhibits the reaction [Acrylonitrile results in increased phosphorylation of MAPK3 protein] (PMID 17080406)
- U 0126 inhibits the reaction [Allopurinol results in increased phosphorylation of MAPK3 protein] (PMID 26641773)
- U 0126 inhibits the reaction [Arecoline results in increased phosphorylation of MAPK3 protein] (PMID 32441858)
- U 0126 inhibits the reaction [[Arsenic Trioxide co-treated with Tetradecanoylphorbol Acetate] results in increased phosphorylation of and results in increased activity of MAPK3 protein] (PMID 14610070)
- U 0126 inhibits the reaction [Arsenic Trioxide results in increased phosphorylation of and results in increased activity of MAPK3 protein] (PMID 18299328)
- U 0126 inhibits the reaction [Arsenic Trioxide results in increased phosphorylation of MAPK3 protein] (PMID 19088370, 21649584, 25791921)
- U 0126 inhibits the reaction [Asbestos, Crocidolite results in increased phosphorylation of MAPK3 protein] (PMID 21454801)
- U 0126 inhibits the reaction [Atrazine results in decreased expression of and results in decreased phosphorylation of MAPK3 protein] (PMID 27431321)
- U 0126 inhibits the reaction [Benzo(a)pyrene results in increased phosphorylation of MAPK3 protein] (PMID 26359795, 29545172, 33393179)
- U 0126 inhibits the reaction [benzyl isothiocyanate results in increased phosphorylation of MAPK3 protein] (PMID 31587482)
- U 0126 inhibits the reaction [bis(4-oxyphenyl)sulfide results in increased phosphorylation of MAPK3 protein] (PMID 27880919)
- U 0126 inhibits the reaction [bisphenol A results in increased phosphorylation of MAPK3 protein] (PMID 28736254, 31075703, 34270681)
- U 0126 inhibits the reaction [bisphenol S results in increased phosphorylation of MAPK3 protein] (PMID 34270681, 38301581)
- U 0126 inhibits the reaction [Cadmium Chloride promotes the reaction [3-methyladenine results in increased phosphorylation of MAPK3 protein]] (PMID 34580807)
- U 0126 inhibits the reaction [Cadmium Chloride results in decreased expression of and results in increased phosphorylation of MAPK3 protein] (PMID 34580807)
- U 0126 inhibits the reaction [[Cadmium Chloride results in increased abundance of Cadmium] which results in increased phosphorylation of MAPK3 protein] (PMID 31860779)
- U 0126 inhibits the reaction [Cadmium Chloride results in increased phosphorylation of and results in increased activity of MAPK3 protein] (PMID 21984483)
- U 0126 inhibits the reaction [Cadmium Chloride results in increased phosphorylation of MAPK3 protein] (PMID 21219922)
- U 0126 inhibits the reaction [Cadmium results in increased phosphorylation of MAPK3 protein] (PMID 20232314, 20868229)
- U 0126 inhibits the reaction [cadmium sulfate results in increased phosphorylation of and results in increased activity of MAPK3 protein] (PMID 22094458)
- U 0126 inhibits the reaction [Calcitriol promotes the reaction [MAPK3 protein results in increased phosphorylation of RXRA protein]] (PMID 20371703)
- U 0126 inhibits the reaction [Calcitriol promotes the reaction [MAPK3 protein results in increased phosphorylation of VDR protein]] (PMID 20371703)
- U 0126 inhibits the reaction [cantharidic acid results in increased phosphorylation of MAPK3 protein] (PMID 29159945)
- U 0126 inhibits the reaction [Chlorpyrifos results in increased phosphorylation of MAPK3 protein] (PMID 28112198)
- U 0126 inhibits the reaction [cholix toxin, Vibrio cholerae results in increased phosphorylation of MAPK3 protein] (PMID 28087840)
- U 0126 inhibits the reaction [Cisplatin results in increased activity of MAPK3 protein] (PMID 20106947)
- U 0126 inhibits the reaction [Cisplatin results in increased phosphorylation of MAPK3 protein] (PMID 21444628, 21742020)
- U 0126 inhibits the reaction [cobaltous chloride results in increased phosphorylation of MAPK3 protein] (PMID 20452389)
- U 0126 inhibits the reaction [Curcumin results in increased phosphorylation of MAPK3 protein] (PMID 34634291)
- U 0126 inhibits the reaction [Cyclosporine results in increased phosphorylation of MAPK3 protein] (PMID 22147139)
- U 0126 inhibits the reaction [Deoxyglucose results in increased phosphorylation of and results in increased activity of MAPK3 protein] (PMID 23041229)
- U 0126 inhibits the reaction [Dieldrin results in increased phosphorylation of MAPK3 protein] (PMID 15888667)
- U 0126 inhibits the reaction [Diethylhexyl Phthalate results in increased phosphorylation of MAPK3 protein] (PMID 28065941)
- U 0126 inhibits the reaction [Dimethylformamide results in increased phosphorylation of MAPK3 protein] (PMID 31875996)
- U 0126 inhibits the reaction [Doxorubicin results in increased phosphorylation of MAPK3 protein] (PMID 15557793, 18468633)
- U 0126 inhibits the reaction [Endosulfan results in increased phosphorylation of MAPK3 protein] (PMID 15888667)
- U 0126 inhibits the reaction [Equol results in increased activity of and results in increased phosphorylation of MAPK3 protein] (PMID 19427779)
- U 0126 inhibits the reaction [erastin results in increased phosphorylation of MAPK3 protein] (PMID 30804470)
- U 0126 inhibits the reaction [Estradiol results in increased phosphorylation of and results in increased activity of MAPK3 mRNA] (PMID 23409030)
- U 0126 inhibits the reaction [Estradiol results in increased phosphorylation of MAPK3 protein] (PMID 29890199, 31614463, 35429799)
- U 0126 inhibits the reaction [Etoposide results in increased phosphorylation of MAPK3 protein] (PMID 26046675)
- U 0126 inhibits the reaction [Excitatory Amino Acid Agonists results in increased phosphorylation of MAPK3 protein] (PMID 28987794)
- U 0126 inhibits the reaction [Fenretinide results in increased phosphorylation of MAPK3 protein] (PMID 25246272)
- U 0126 inhibits the reaction [Formaldehyde results in increased phosphorylation of MAPK3 protein] (PMID 22138297)
- U 0126 inhibits the reaction [FSL-1 lipoprotein, synthetic results in increased phosphorylation of MAPK3 protein] (PMID 25200491)
- U 0126 inhibits the reaction [gadodiamide results in increased phosphorylation of MAPK3 protein] (PMID 19561517)
- U 0126 inhibits the reaction [Genistein results in increased activity of and results in increased phosphorylation of MAPK3 protein] (PMID 19427779)
- U 0126 inhibits the reaction [Genistein results in increased phosphorylation of MAPK3 protein] (PMID 19038232)
- U 0126 inhibits the reaction [Glyphosate results in increased phosphorylation of MAPK3 protein] (PMID 29890199)
- U 0126 inhibits the reaction [Heptachlor results in increased phosphorylation of MAPK3 protein] (PMID 15888667)
- U 0126 inhibits the reaction [Hexachlorocyclohexane results in increased phosphorylation of MAPK3 protein] (PMID 15888667)
- U 0126 inhibits the reaction [Homocysteine results in increased phosphorylation of MAPK3 protein] (PMID 16251475)
- U 0126 inhibits the reaction [honokiol results in increased phosphorylation of MAPK3 protein] (PMID 33550458)
- U 0126 inhibits the reaction [Hydrogen Peroxide results in increased activity of MAPK3 protein] (PMID 19038233)
- U 0126 inhibits the reaction [lead acetate results in increased phosphorylation of and results in increased activity of MAPK3 protein] (PMID 11861786)
- U 0126 inhibits the reaction [lithocholic acid acetate promotes the reaction [MAPK3 protein results in increased phosphorylation of RXRA protein]] (PMID 20371703)
- U 0126 inhibits the reaction [lithocholic acid acetate promotes the reaction [MAPK3 protein results in increased phosphorylation of VDR protein]] (PMID 20371703)
- U 0126 inhibits the reaction [methoxyacetic acid results in increased phosphorylation of MAPK3 protein] (PMID 18486176)
- U 0126 inhibits the reaction [nickel sulfate results in increased phosphorylation of MAPK3 protein] (PMID 18495191)
- U 0126 inhibits the reaction [Nicotine results in increased phosphorylation of MAPK3 protein] (PMID 17003101)
- U 0126 inhibits the reaction [nimbolide results in increased phosphorylation of MAPK3 protein] (PMID 29962003)
- U 0126 inhibits the reaction [N-Methylaspartate results in increased phosphorylation of MAPK3 protein] (PMID 35257817)
- U 0126 inhibits the reaction [Nocodazole results in increased phosphorylation of and results in increased activity of MAPK3 protein] (PMID 15907805)
- U 0126 inhibits the reaction [N-(oxo-5,6-dihydrophenanthridin-2-yl)-N,N-dimethylacetamide hydrochloride inhibits the reaction [Methylnitronitrosoguanidine results in decreased phosphorylation of MAPK3 protein]] (PMID 17828454)
- U 0126 inhibits the reaction [NTS protein results in increased phosphorylation of and results in increased activity of MAPK3 protein] (PMID 15177934)
- U 0126 inhibits the reaction [Oligopeptides analog results in increased phosphorylation of MAPK3 protein] (PMID 24875536)
- U 0126 inhibits the reaction [Oxygen deficiency results in increased phosphorylation of MAPK3 protein] (PMID 26906511)
- U 0126 inhibits the reaction [Paclitaxel results in increased activity of MAPK3 protein] (PMID 16211241, 20106947)
- U 0126 inhibits the reaction [pamoic acid results in increased phosphorylation of and results in increased activity of MAPK3 protein] (PMID 20826425)
- U 0126 inhibits the reaction [Particulate Matter affects the localization of MAPK3 protein modified form] (PMID 19337515)
- U 0126 inhibits the reaction [Particulate Matter results in increased phosphorylation of MAPK3 protein] (PMID 25858758)
- U 0126 inhibits the reaction [PDGFB protein results in increased phosphorylation of and results in increased activity of MAPK3 protein] (PMID 15919668)
- U 0126 inhibits the reaction [Plant Extracts results in increased phosphorylation of MAPK3 protein] (PMID 24646717)
- U 0126 inhibits the reaction [plastochromanol 8 results in increased phosphorylation of MAPK3 protein] (PMID 20452389)
- U 0126 inhibits the reaction [platycodin D results in increased phosphorylation of MAPK3 protein] (PMID 25592318)
- U 0126 inhibits the reaction [polydatin results in increased phosphorylation of MAPK3 protein] (PMID 28980048)
- U 0126 inhibits the reaction [propazine results in decreased expression of and results in decreased phosphorylation of MAPK3 protein] (PMID 27431321)
- U 0126 inhibits the reaction [Pyocyanine results in increased phosphorylation of MAPK3 protein] (PMID 24316274)
- U 0126 inhibits the reaction [Quercetin results in increased phosphorylation of MAPK3 protein] (PMID 14688022)
- U 0126 inhibits the reaction [Raloxifene Hydrochloride results in increased phosphorylation of MAPK3 protein] (PMID 26200092)
- U 0126 inhibits the reaction [Selective Estrogen Receptor Modulators results in increased phosphorylation of MAPK3 protein] (PMID 26200092)
- U 0126 inhibits the reaction [Simazine results in decreased expression of and results in decreased phosphorylation of MAPK3 protein] (PMID 27431321)
- U 0126 inhibits the reaction [sodium arsenite results in increased expression of and results in increased phosphorylation of and results in increased activity of MAPK3 protein] (PMID 19577553)
- U 0126 inhibits the reaction [sodium arsenite results in increased phosphorylation of MAPK3 protein] (PMID 12547826, 22354777, 25728338)
- U 0126 inhibits the reaction [Sodium Fluoride results in increased phosphorylation of MAPK3 protein] (PMID 19376214)
- U 0126 inhibits the reaction [sphingosine 1-phosphate results in increased phosphorylation of MAPK3 protein] (PMID 26518876)
- U 0126 inhibits the reaction [Tamoxifen results in increased phosphorylation of MAPK3 protein] (PMID 27358406)
- U 0126 inhibits the reaction [Taurocholic Acid results in increased phosphorylation of MAPK3 protein] (PMID 26518876)
- U 0126 inhibits the reaction [terbutylazine results in decreased expression of and results in decreased phosphorylation of MAPK3 protein] (PMID 27431321)
- U 0126 inhibits the reaction [tetrabromobisphenol A results in increased phosphorylation of MAPK3 protein] (PMID 15456914, 17254629)
- U 0126 inhibits the reaction [Tetradecanoylphorbol Acetate results in increased phosphorylation of MAPK3 protein] (PMID 25463304)
- U 0126 inhibits the reaction [TGFB1 protein results in increased phosphorylation of MAPK3 protein] (PMID 21406171)
- U 0126 inhibits the reaction [thymoquinone results in increased phosphorylation of MAPK3 protein] (PMID 34173702)
- U 0126 inhibits the reaction [titanium dioxide results in increased activity of MAPK3 protein] (PMID 19695278)
- U 0126 inhibits the reaction [titanium dioxide results in increased phosphorylation of MAPK3 protein] (PMID 31068539)
- U 0126 inhibits the reaction [Tretinoin results in increased phosphorylation of MAPK3 protein] (PMID 16149052)
- U 0126 inhibits the reaction [tributyltin results in increased activity of MAPK3 protein] (PMID 18989867)
- U 0126 inhibits the reaction [Zinc results in increased phosphorylation of MAPK3 protein] (PMID 20522546)
- U 0126 inhibits the reaction [Zinc Sulfate results in increased phosphorylation of MAPK3 protein] (PMID 15355987)
